Possible Homo sapiens genes, matched automatically to the figure's text: ROS1, FGFR2, EGF, EGFR, IDH1, IDH2, MTOR, MAP3K4, PTPN3, CDK6, TP53, CCND1, ARID1A, BAP1

Caption: Recurrent genetic alterations and targeted therapies under investigation in iCCA. Genetic alterations in tyrosine kinase receptors and downstream RAS/MAPK, PI3K/AKT/mTOR effector casades result in aberrant modulation of proliferation, apoptosis and cell cycle. Newly identified mutations in MAP3K4 lead to EMT process in iCCA through p38/NF-kB signaling pathway. Mutated IDH1/IDH2 result in the accumulation of oncogenic metabolite 2HG. Potential targeted therapies against the above alterations are currently under clinical trials. Recurrently mutated chromatin remodeling genes also present as druggable targets.
Paper: Genetic profiling of intrahepatic cholangiocarcinoma and its clinical implication in targeted therapy. Diyang Xie, et al. Am J Cancer Res. 2016;6(3):577-586. PMC4851838, F1
Pathway figure: Recurrent genetic alterations and targeted therapies under investigation in iCCA
